A lipid-related gene of Arabidopsis thaliana (LIPID MAPS Proteome Database).

Summary: Glabra 2, a homeodomain protein affects epidermal cell identity including trichomes, root hairs, and seed coat. It also down-regulates seed oil content. Expressed in atrichoblasts and required to suppress root hair development. Also expressed abundantly during early seed development. Directly regulated by WER.
Similarity: Contains START domain.
Subcellular Location: Nucleus .
GO function: lipid binding (IEA); sequence-specific DNA binding (IEA)
GO process: regulation of transcription, DNA-templated (IEA)
GO component: nucleus (IEA)
Domains: Homeobox domain; Homeobox, conserved site; Homeodomain-like; START-like domain; START_lipid-bd_dom

This is GL2, homeobox-leucine zipper protein GLABRA 2 (Arabidopsis thaliana).